# DUSP19
Organism: Homo sapiens
Identifier: Q8WTR2
Protein name: Dual specificity protein phosphatase 19

Regulation collected from pathway and interaction resources:
1. MAP2K7 (Dual specificity mitogen-activated protein kinase kinase 7) acts on DUSP19 [BioGRID, HPRD, PhosphoPoint; PMID 11959861, 11959862]
2. MAP3K5 (Mitogen-activated protein kinase kinase kinase 5) acts on DUSP19 [HPRD, PhosphoPoint; PMID 11959862]
3. MAPK9 (Mitogen-activated protein kinase 9) acts on DUSP19 [HPRD, PhosphoPoint; PMID 11959861]
4. E2F4 (Transcription factor E2F4) regulates transcription of DUSP19 [HTRIdb; PMID 17531812]
5. Binding partners, no direction known: ACTB [HuRI, IntAct; PMID 32296183]; ALAS1 [HINT, HuRI, InnateDB, IntAct; PMID 33961781, 25416956, 21516116, 32296183]

Intercellular roles and location: intracellular
SignaLink pathways: Receptor tyrosine kinase